Diazepam
KEGG compound C06948

Properties
Formula: C16H13ClN2O
Exact mass: 284.0716
Mol weight: 284.74

Comment
Same as: D00293

Cross-references
CAS: 439-14-5
PubChem: 9163
PDB-CCD: DZP[PDBj]
NIKKAJI: J2.044C
